# acylglycerol lipase
KEGG ortholog K01054
Symbol: MGLL
EC: 3.1.1.23

Reactions catalysed
- 1-Acylglycerol + H2O <=> Glycerol + Fatty acid (R01351)

Pathways
- Glycerolipid metabolism (map00561)
- Metabolic pathways (map01100)
- Biosynthesis of secondary metabolites (map01110)
- Thermogenesis (map04714)
- Retrograde endocannabinoid signaling (map04723)
- map04900 (map04900)
- Regulation of lipolysis in adipocytes (map04923)

Modules
- Acylglycerol degradation (M00098)

Functional classification
- KEGG Orthology (KO) > Brite Hierarchies > Protein families: metabolism > Peptidases and inhibitors
- Enzymes > 3. Hydrolases > 3.1  Acting on ester bonds > 3.1.1  Carboxylic-ester hydrolases > 3.1.1.23  acylglycerol lipase
- Peptidases and inhibitors > Serine peptidases > Family S33

Genes in model organisms
- Homo sapiens (human): MGLL
- Mus musculus (house mouse): Mgll
- Saccharomyces cerevisiae (budding yeast): YJU3
- Arabidopsis thaliana (thale cress): AT1G11090, AT1G18360, AT1G73480
- Rattus norvegicus (rat): Mgll
- Danio rerio (zebrafish): mgll
- Schizosaccharomyces pombe (fission yeast): mgl1
- Oryza sativa japonica (Japanese rice): 4327366, 4333927, 4343627, 4346971
- Mycobacterium tuberculosis H37Rv: Rv0183

Cross-references
- GO: 0047372

References
- Dinh TP et al. Brain monoglyceride lipase participating in endocannabinoid inactivation. Proc Natl Acad Sci U S A 99:10819-24 (2002) doi:10.1073/pnas.152334899
- Heier C et al. Identification of Yju3p as functional orthologue of mammalian monoglyceride lipase in the yeast Saccharomycescerevisiae. Biochim Biophys Acta 1801:1063-71 (2010) doi:10.1016/j.bbalip.2010.06.001
